SSU72 (Homo sapiens): relations recorded in HumanCyc
These relations were computed from reaction records, so a cited paper may support only one of the underlying steps.

SSU72 catalyses a step that precedes the step catalysed by GALNT1 [PMID 7592619, 8690719]; GALNT10; GALNT11; GALNT12; GALNT13; GALNT14; GALNT15; GALNT16; GALNT17; GALNT18; GALNT2; GALNT3; GALNT4; GALNT5; GALNT6; GALNT7; GALNT8; GALNT9; GALNTL6; OGT [PMID 2137449]; SELENOO [PMID 30270044].